Regulated entity: HSPB1
Type: protein
Organism: Homo sapiens
Identifier: P04792
Protein name: Heat shock protein beta-1

Curated causal relations that act on it:
AKT (protein family: AKT1, AKT2, AKT3) down-regulates HSPB1 by phosphorylation at Ser82 (RALSRQLsSGVSEIR).
  Evidence (PMID 19593530; Homo sapiens; 10383393: We demonstrate that both phosphorylated sHsps and the triple mutant Hsp27-S15D,S78D,S82D show significantly decreased abilities to act as molecular chaperones suppressing thermal denaturation and facilitating refolding of citrate synthase in vitro.): First, the akt1, akt2, and akt3 isoforms can bind directly to hsp27 and can be found in a complex with p38 mapk, mk2, and hsp27 [98_100]. Second, rane and colleagues showed that akt could phosphorylate hsp27 at ser-82, but not ser-15 or ser-78, in vitro, while co-expression of an active akt mutant and hsp27 in hek cells resulted in hsp27 phosphorylation at the same residue.

AKT1 (RAC-alpha serine/threonine-protein kinase) down-regulates HSPB1 by phosphorylation at Ser82 (RALSRQLsSGVSEIR).
  Evidence (PMID 19593530; Homo sapiens; 10383393: We demonstrate that both phosphorylated sHsps and the triple mutant Hsp27-S15D,S78D,S82D show significantly decreased abilities to act as molecular chaperones suppressing thermal denaturation and facilitating refolding of citrate synthase in vitro.): First, the akt1, akt2, and akt3 isoforms can bind directly to hsp27 and can be found in a complex with p38 mapk, mk2, and hsp27 [98_100]. Second, rane and colleagues showed that akt could phosphorylate hsp27 at ser-82, but not ser-15 or ser-78, in vitro, while co-expression of an active akt mutant and hsp27 in hek cells resulted in hsp27 phosphorylation at the same residue.

AKT2 (RAC-beta serine/threonine-protein kinase) down-regulates HSPB1 by phosphorylation at Ser82 (RALSRQLsSGVSEIR).
  Evidence (PMID 19593530; Homo sapiens; 10383393: We demonstrate that both phosphorylated sHsps and the triple mutant Hsp27-S15D,S78D,S82D show significantly decreased abilities to act as molecular chaperones suppressing thermal denaturation and facilitating refolding of citrate synthase in vitro.): First, the akt1, akt2, and akt3 isoforms can bind directly to hsp27 and can be found in a complex with p38 mapk, mk2, and hsp27 [98_100]. Second, rane and colleagues showed that akt could phosphorylate hsp27 at ser-82, but not ser-15 or ser-78, in vitro, while co-expression of an active akt mutant and hsp27 in hek cells resulted in hsp27 phosphorylation at the same residue.

AKT3 (RAC-gamma serine/threonine-protein kinase) down-regulates HSPB1 by phosphorylation at Ser82 (RALSRQLsSGVSEIR).
  Evidence (PMID 19593530; Homo sapiens; 10383393: We demonstrate that both phosphorylated sHsps and the triple mutant Hsp27-S15D,S78D,S82D show significantly decreased abilities to act as molecular chaperones suppressing thermal denaturation and facilitating refolding of citrate synthase in vitro.): First, the akt1, akt2, and akt3 isoforms can bind directly to hsp27 and can be found in a complex with p38 mapk, mk2, and hsp27 [98_100]. Second, rane and colleagues showed that akt could phosphorylate hsp27 at ser-82, but not ser-15 or ser-78, in vitro, while co-expression of an active akt mutant and hsp27 in hek cells resulted in hsp27 phosphorylation at the same residue.

MAPKAPK2 (MAP kinase-activated protein kinase 2) down-regulates HSPB1 by phosphorylation at Ser78 (PAYSRALsRQLSSGV), Ser82 (RALSRQLsSGVSEIR), Ser15 (FSLLRGPsWDPFRDW).
  Evidence (PMID 20626350; Homo sapiens; 10383393: We demonstrate that both phosphorylated sHsps and the triple mutant Hsp27-S15D,S78D,S82D show significantly decreased abilities to act as molecular chaperones suppressing thermal denaturation and facilitating refolding of citrate synthase in vitro.): Notably mk2 is well known to play an important role in actin filament remodellng by phosphorylating hsp27.
  Evidence (PMID 12367505; Homo sapiens, neuron; 10383393: We demonstrate that both phosphorylated sHsps and the triple mutant Hsp27-S15D,S78D,S82D show significantly decreased abilities to act as molecular chaperones suppressing thermal denaturation and facilitating refolding of citrate synthase in vitro.): Notably mk2 is well known to play an important role in actin filament remodellng by phosphorylating hsp27.

PRKCD (Protein kinase C delta type) down-regulates the activity of HSPB1 by phosphorylation at Ser78 (PAYSRALsRQLSSGV), Ser82 (RALSRQLsSGVSEIR).
  Evidence (PMID 22974980; Homo sapiens): Radioactive kinase assays confirmed that PKCδ phosphorylated Hsp27 at Ser78 and Ser82 ( Fig. 3 B).

PRKG1 (cGMP-dependent protein kinase 1) down-regulates HSPB1 by phosphorylation at Ser78 (PAYSRALsRQLSSGV), Ser82 (RALSRQLsSGVSEIR), Thr143 (RCFTRKYtLPPGVDP).
  Evidence (PMID 19593530; Homo sapiens; 10383393: We demonstrate that both phosphorylated sHsps and the triple mutant Hsp27-S15D,S78D,S82D show significantly decreased abilities to act as molecular chaperones suppressing thermal denaturation and facilitating refolding of citrate synthase in vitro.): Purified pkg isoforms ia, ib, and ii all caused incorporation of phosphate in recombinant hsp27 at ser-78, ser-82, and thr-143, but not ser-15.These Studies indicate that hsp27 is a genuine substrate for pkg and that pkg may mediate inhibition of platelet aggregation through phosphorylation of hsp27 and subsequent prevent of actin polymerization

PRKG2 (cGMP-dependent protein kinase 2) down-regulates HSPB1 by phosphorylation at Ser78 (PAYSRALsRQLSSGV), Thr143 (RCFTRKYtLPPGVDP), Ser82 (RALSRQLsSGVSEIR).
  Evidence (PMID 19593530; Homo sapiens; 10383393: We demonstrate that both phosphorylated sHsps and the triple mutant Hsp27-S15D,S78D,S82D show significantly decreased abilities to act as molecular chaperones suppressing thermal denaturation and facilitating refolding of citrate synthase in vitro.): Purified pkg isoforms ia, ib, and ii all caused incorporation of phosphate in recombinant hsp27 at ser-78, ser-82, and thr-143, but not ser-15.These Studies indicate that hsp27 is a genuine substrate for pkg and that pkg may mediate inhibition of platelet aggregation through phosphorylation of hsp27 and subsequent prevent of actin polymerization

RPS6KB1 (Ribosomal protein S6 kinase beta-1) down-regulates HSPB1 by phosphorylation at Ser78 (PAYSRALsRQLSSGV), Ser15 (FSLLRGPsWDPFRDW), Ser82 (RALSRQLsSGVSEIR).
  Evidence (PMID 19593530; Homo sapiens; 10383393: We demonstrate that both phosphorylated sHsps and the triple mutant Hsp27-S15D,S78D,S82D show significantly decreased abilities to act as molecular chaperones suppressing thermal denaturation and facilitating refolding of citrate synthase in vitro.): Ser-15, ser-78, and ser-82 in hsp27 (ser-15 and ser-86 in hsp25) are part of the rxxs motif, a known recognition site for p70rsk.

MAPKAPK3 (MAP kinase-activated protein kinase 3) acts, with unknown effect, on HSPB1 by phosphorylation at Ser78 (PAYSRALsRQLSSGV), Ser15 (FSLLRGPsWDPFRDW), Ser82 (RALSRQLsSGVSEIR).
  Evidence (PMID 8774846; in vitro): MAPKAP kinase-3 and MAPKAP kinase-2 phosphorylated peptide substrates with similar kinetic constants and phosphorylated the same serine residues in HSP27 at the same relative rates.The three serine residues in HSP27 phosphorylated by MAPKAPK2 were also phosphorylated at the same relative rates by MAPKAP-K3 (Ser-82>>Ser-78 >Ser-15)